Alpha-ribazole biosynthesis in Roseiflexus castenholzii (strain DSM 13941 / HLO8)

Class: Nucleoside biosynthesis

Sub-pathway: alpha-ribazole from 5,6-dimethylbenzimidazole
Step 1 of 2: Nicotinate-nucleotide--dimethylbenzimidazole phosphoribosyltransferase, gene cobT (Rcas_0647), UniProt A7NH25, EC 2.4.2.21
  5,6-dimethylbenzimidazole + nicotinate beta-D-ribonucleotide = alpha-ribazole 5'-phosphate + nicotinate + H(+) [RHEA:11196]
  Evidence for the pathway: by sequence model
